MNXR146974: NAD(+)--protein-arginine ADP-ribosyltransferase

Reaction: Protein-L-arginine + NAD(+) = nicotinamide + N(omega)-(ADP-D-ribosyl)-L-arginine residue
Not balanced or not checked.
EC numbers: 2.4.2.31 (NAD(+)--protein-arginine ADP-ribosyltransferase)

The same reaction in each source database:
- MetaCyc 2.4.2.31-RXN: a [protein]-L-arginine + NAD+ => a protein-Nomega-(ADP-D-ribosyl)-L-arginine + nicotinamide + H+
